EC 1.1.1.188, prostaglandin-F synthase (SABIO-RK enzyme)
Other names: (5Z,13E)-(15S)-9alpha,11alpha,15-trihydroxyprosta-5,13-dienoate:NADP+ 11-oxidoreductase; prostaglandin-D2 11-reductase; reductase, 15-hydroxy-11-oxoprostaglandin; PGD2 11-ketoreductase; PGF2alpha synthetase; prostaglandin 11-ketoreductase; prostaglandin D2-ketoreductase; prostaglandin F synthase; prostaglandin F synthetase; synthetase, prostaglandin F2alpha; PGF synthetase; NADPH-dependent prostaglandin D2 11-keto reductase; prostaglandin 11-keto reductase
Class: Oxidoreductases > Acting on the CH-OH group of donors > With NAD(+) or NADP(+) as acceptor

Reactions measured:
- NADP+ + Xylitol <-> H+ + NADPH + D-Xylose
- NADP+ + Prostaglandin F2alpha <-> H+ + NADPH + Prostaglandin D2
- 11-epi-Prostaglandin F2alpha <-> 2 H+ + Prostaglandin D2
- H+ + NADPH + Butanal <-> NADP+ + 1-Butanol
- H+ + NADPH + Glyceraldehyde <-> NADP+ + Glycerol
- H+ + NADPH + p-Nitrobenzaldehyde <-> NADP+ + p-Nitrobenzyl alcohol
- H+ + NADPH + Prostaglandin H2 <-> NADP+ + Prostaglandin F2alpha
- H+ + NADPH + Prostaglandin D2 <-> NADP+ + 9alpha,11beta-Prostaglandin F2
- H+ + NADPH + 9,10-Phenanthroquinone <-> NADP+ + Phenanthrene-9,10-diol
- H+ + NADPH + Prostaglandin D2 <-> NADP+ + Prostaglandin F2
- H+ + NADPH + Phenylglyoxal <-> Unknown + NADP+
- H+ + NADPH + Hydrindantin <-> Unknown + NADP+
- H+ + NADPH + Prostaglandin J2 <-> Unknown + NADP+
- H+ + NADPH + delta-12-13,14-Dihydro-prostaglandin J2 <-> Unknown + NADP+
- H+ + NADPH + Prostaglandin A2 <-> Unknown + NADP+
- H+ + NADPH + 4-Nitroacetophenone <-> NADP+ + 1-(4-Nitrophenyl)ethanol
- H+ + NADPH + Cyclohexanone <-> NADP+ + Cyclohexanol
- H+ + NADPH + Daunorubicin <-> Unknown + NADP+
- H+ + NADPH + Menadione <-> NADP+ + Menadiol
- H+ + NADPH + Phenylglyoxal <-> NADP+ + 2-Hydroxyacetophenone
- H+ + NADPH + Duroquinone <-> NADP+ + Duroquinol
- NADH + H+ + Hydrindantin <-> Unknown + NAD+
- NADH + H+ + p-Nitrobenzaldehyde <-> NAD+ + p-Nitrobenzyl alcohol
- H+ + NADPH + 5beta-Androstane-17beta-ol-3-one <-> NADP+ + Androstanediol
- NADH + H+ + Menadione <-> NAD+ + Menadiol
- NADH + H+ + Phenylglyoxal <-> NAD+ + 2-Hydroxyacetophenone
- NADH + H+ + 9,10-Phenanthroquinone <-> NAD+ + Phenanthrene-9,10-diol
- H+ + NADPH + Ubiquinone-10 <-> NADP+ + Ubiquinol
- H+ + NADPH + Prostaglandin D1 <-> NADP+ + Prostaglandin F1alpha
- NADH + H+ + 4-Nitroacetophenone <-> NAD+ + 1-(4-Nitrophenyl)ethanol
- H+ + NADPH + Prostaglandin D3 <-> NADP+ + Prostaglandin F3alpha
- NADH + H+ + Prostaglandin D2 <-> NAD+ + 9alpha,11beta-Prostaglandin F2